Organism: Pseudomonas aeruginosa PAO1
Location: Cytoplasmic
General function: regulation of transcription, DNA-templated
Specific function: sequence-specific DNA binding transcription factor activity

Gene Ontology:
Function: sequence-specific DNA binding transcription factor activity
Process: regulation of transcription, DNA-templated

Protein: probable transcriptional regulator (PA2220); also called oprR